Developmental Regulation of GFAP Expression
Regulation of GFAP Expression. Michael Brenner, et al. ASN Neuro. 2021 Jan-Dec;13:1759091420981206. PMC7897836, F2

Developmental Regulation of GFAP Expression. Shown are mechanisms proposed to regulate the developmental timing of GFAP expression that are discussed in the text. Plus signs (+), and ovoid shapes indicate processes that stimulate GFAP expression, whereas minus signs (–) and rectangular boxes indicate those that are inhibitory. Numbers in the figure are keyed both to this legend and the subdivisions of the section Developmental Regulation of GFAP Expression. Foremost among the positive factors is STAT3 [1]. It is activated by cytokines such as CNTF, LIF and oncostatin M (OSM) binding to their receptors complexed with gp130, resulting in the activation of Janus kinase (JAK). JAK then activates STAT3 by phosphorylation. pSTAT is further activated by methylation by protein arginine methyltransferase 1 (PRMT1) (it is not known if this occurs in the cytoplasm or nucleus). pSTAT3(Rme) (hereafter STAT3) enters the nucleus and attaches to its consensus binding sequence, TCCGAGAA, in the GFAP promoter. Assisting STAT3 in its stimulation of GFAP expression is Smad1, which is activated following binding of BMP2 to its plasma membrane receptor [2]. Smad1 is believed to form a complex with STAT3 via mutual interaction with CBP/p300. Several mechanisms prevent premature expression of GFAP, many targeting the activity of STAT3. Neurogenin, which is present at high levels early in development, inhibits the phosphorylation of STAT3 by JAK, and also suppresses GFAP expression by sequestering CBP/p300 [3]. STAT3 activity is also inhibited by a complex of TAB2, N-CoR, and the intracellular domain of the receptor ErbB4 (E4ICD), which is generated by cleavage of ErbB4 following neuregulin 1 binding [4]. In addition, binding of STAT3 to its consensus sequence is inhibited by methylation of the CpG within the consensus sequence [5]. The CpG methylation also contributes to preventing GFAP expression by attracting the transcriptional repressor Sin3A via its binding to MeCP2. Another inhibitory mechanism is binding of the transcriptional repression complex RBPJ/N-CoR to the GFAP promoter [7]. Inhibition is relieved by developmental decreases in the levels of Sin3A, neurogenin and neuregulin. Notch signaling also contributes to activation of GFAP expression through generation of the Notch intracellular domain (NICD) by proteolytic cleavage following binding of a ligand such as jagged [6]. The NICD then forms a complex with CSL, a transcriptional activator, which binds to the GFAP promoter. In addition, by unknown mechanisms, the NICD/CSL complex increases levels of NFIA, which facilitates demethylation of the CpG in the STAT3 binding site. Also contributing to GFAP expression is activation of Akt by phosphorylation via the PI3K pathway (a single arrow is shown, but multiple steps are involved) [7]. pAkt in turn phosphorylates the transcriptional repressor N-CoR, causing it to exit the nucleus. Developmental increases in methylation of lysines 4 and 36 of histone 3 are also associated with increased GFAP transcription [8]. A stimulatory mechanism not illustrated, but discussed in the text in the section BRG1 and Gene Clustering, is association of the GFAP promoter with other STAT-activated genes via the bridging protein BRG1.

Automatic matches of the figure's words to Homo sapiens gene names (unchecked): CNTF, LIF, OSM, BMP2, PRMT1, GFAP, NFIA, MECP2, SIN3A, TAB2, ERBB4
